Nicotine signal transduction pathways
Cholinergic modulation of angiogenesis: Role of the endothelial α7 nicotine acetylcholine receptor. Jenny CF Wu, et al. J Cell Biochem. ;108(2):433-446. PMC3140170, F10

Schematic representation of nicotine signal transduction pathways. Nicotine activates α7-nAChRs, triggering an initial cytosolic influx of Ca2+, which activates two major signaling pathways (PI3/Akt and MAPK cascade, respectively) resulting in the promotion of cell proliferation, survival and migration. The activation of MAPK and Akt increases NO synthesis, which also promotes EC proliferation, survival and migration. Nicotine causes disassembly of the VE-Cadherin/ β-catenin complex and translocation of β-catenin to the nucleus. By contrast, nicotine binding to α9 opposes this signaling pathway through an unknown mechanism.

Possible Homo sapiens genes, matched automatically to the figure's text: CDH5, RAF1, BAD
